Illustration of the most significant regulated target genes related to PPAR signaling pathway
Plantaginis Semen Ameliorates Hyperuricemia Induced by Potassium Oxonate. Tian Liu, et al. Int J Mol Sci. 2024 Aug;25(15). PMC11313179, F7

Illustration of the most significant regulated target genes related to PPAR signaling pathway. The vertical red arrows indicate the upregulated trend by PS

Candidate Homo sapiens genes, from OCR of the figure and alias matching: PLIN5, PPARA, LPL
